# TDH3, glyceraldehyde-3-phosphate dehydrogenase (phosphorylating) TDH3 (Saccharomyces cerevisiae S288c)

Lipid-related gene in the LIPID MAPS Proteome Database (LMP007294). Gene ID 853106. UniProt P00359.

Synonyms: GLD1; HSP35; HSP36; SSS2
Alternate names: glyceraldehyde-3-phosphate dehydrogenase (phosphorylating) TDH3
EC Number: 1.2.1.12
Catalytic Activity: D-glyceraldehyde 3-phosphate + phosphate + NAD(+) = 3-phospho-D-glyceroyl phosphate + NADH. {ECO:0000255 PROSITE-ProRule:PRU10009}.
Pathway: Carbohydrate degradation; glycolysis; pyruvate from D- glyceraldehyde 3-phosphate: step 1/5.
Similarity: Belongs to the glyceraldehyde-3-phosphate dehydrogenase family. {ECO:0000305}.
Subcellular Location: Cytoplasm {ECO:0000269 PubMed:11502169}.
Subunit: Homotetramer. {ECO:0000269 PubMed:22869137}.
KEGG pathways: Biosynthesis of amino acids; Carbon metabolism; Glycolysis / Gluconeogenesis
GO function: glyceraldehyde-3-phosphate dehydrogenase (NAD+) (phosphorylating) activity (IDA); NAD binding (IEA); NADP binding (IEA)
GO process: apoptotic process (IMP); gluconeogenesis (IEP); glycolytic process (IEP); reactive oxygen species metabolic process (IMP)
GO component: cytoplasm (IDA); fungal-type cell wall (IDA); lipid particle (IDA); mitochondrion (IDA)
Domains: Glyceraldehyde 3-phosphate dehydrogenase, NAD(P) binding domain; Glyceraldehyde 3-phosphate dehydrogenase, active site; Glyceraldehyde 3-phosphate dehydrogenase, catalytic domain; Glyceraldehyde-3-phosphate dehydrogenase, type I; Glyceraldehyde/Erythrose phosphate dehydrogenase family; NAD(P)-binding domain